CLEC9A (Homo sapiens): relations recorded in Comparative Toxicogenomics Database

CLEC9A is affected by arsenite(3-) [PMID 23974009].